Pathway figure: Notch pathway is a frequent target of insertion
Paper: Retroviral insertions in the VISION database identify molecular pathways in mouse lymphoid leukemia and lymphoma. Keith C. Weiser, et al. Mamm Genome. 2007 Oct;18(10):709-722. PMC2042025, F3
Possible Homo sapiens genes, matched automatically to the figure's text: PSEN1, NUMB, CCND1

Caption: The Notch pathway is a frequent target of insertion. Members of the Notch signaling pathway were identified repeatedly as candidate oncogenes. Shaded boxes indicate genes with proximal insertions. Arrows represent direct or indirect effects that occur in one or more hematopoietic cell types. These associations are not necessarily occurring contemporaneously or in the same cell type
